Pathway figure: Nutrigenomics of Obesity: Integrating Genomics, Epigenetics, and Diet–Microbiome Interactions for Precision Nutrition
Paper: Nutrigenomics of Obesity: Integrating Genomics, Epigenetics, and Diet–Microbiome Interactions for Precision Nutrition. Anam Farzand, et al. Life (Basel). 2025 Nov;15(11). PMC12653754, F11
Text mining of the figure suggests these Homo sapiens genes: LEP, LRP2, PCSK1, POMC, CPE, LEPR, TUB, SH2B1, NPY, GRPR, ADCY3, MC4R, MRAP2, NTRK2, OXT, BDNF, POU3F2, NEUROG3, OTP

Caption: Gene’s energy expenditure: Schematic representation of the leptin–melanocortin signaling pathway, Leptin (LEP) binds to the leptin receptor (LEPR), activating downstream components such as SH2B1 and TUB, which in turn stimulate pro-opiomelanocortin (POMC) expression. POMC is processed by PCSK1 and CPE to produce α-MSH, which activates the melanocortin 4 receptor (MC4R). MC4R signaling regulates food intake and energy expenditure through interactions with GRPR, ADCY3, and neuronal factors such as SIM1, MYT1L, and BDNF via NTRK2. The right panel illustrates transcription factors (POU3F2, NEUROG3, ARTN2, OTP, ISL1) involved in hypothalamic development and neuronal differentiation. Note: Solid arrows represent direct activation or signaling relationships, while dashed arrows (e.g., between SIM1 and MYT1L) indicate indirect or transcriptional regulation. The downward green arrow denotes decreased food intake, and the upward yellow arrow indicates increased energy expenditure
